Nup155 (MGI:MGI:2181182)
GO-CAM causal activity model. Organism: Mus musculus.

Annotated activities:
- Nup155 acts causally upstream of or within nuclear envelope organization [sequence orthology: GO_REF:0000008]
- Nup155 acts causally upstream of or within mRNA export from nucleus (occurs in atrium cardiac muscle; occurs in cardiac muscle cell) [mutant phenotype: PMID 19070573]
- Nup155 acts causally upstream of or within atrial cardiac muscle cell action potential (occurs in atrium cardiac muscle; occurs in cardiac muscle cell) [mutant phenotype: PMID 19070573]
- Nup155 acts causally upstream of or within protein import into nucleus (occurs in atrium cardiac muscle; occurs in cardiac muscle cell) [mutant phenotype: PMID 19070573]
Other statements:
- Nup155 (located in nuclear envelope) [sequence orthology: GO_REF:0000008]